Possible Homo sapiens genes, matched automatically to the figure's text: RPS6KA5, CREB1, SYK, RPS6KA4, ATF1, ATF2, CREM, CREB3L4, CREB3L3, CREB3L2, CREB3L1, CREB5, IL10, CLEC7A, MAPK3, MAPK1, CREB3

Caption: ERK1/2 regulate IL-10 transcription via MSK1/2 dependent and independent mechanisms. Dectin-1 is activated by complex β-glucan containing particles that induce clustering of dectin-1 at the membrane and formation of a phagocytic synapse. This leads to Syk recruitment to the ITAM like sequence in the cytoplasmic domain of dectin-1. Syk then mediates the activation of downstream signaling including the ERK1/2 and p38α MAPK cascades. Both ERK1/2 and p38α phosphorylate and activate the protein kinases MSK1 and 2. These in turn phosphorylate CREB on the IL-10 gene promoter, which stimulates IL-10 mRNA transcription. In addition, ERK1/2 also activates an MSK and p38 independent pathway that inhibits IL-10 mRNA transcription. In addition to the ERK1/2 and p38α pathways shown dectin-1 also activates NFκB that likely also plays a role in inducing IL-10 transcription. From (Elcombe et al., 2013) [].
Paper: Beta Glucan: Supplement or Drug? From Laboratory to Clinical Trials. Vaclav Vetvicka, et al. Molecules. 2019 Apr;24(7):1251. PMC6479769, F2
Pathway figure: ERK1/2 regulate IL-10 transcription via MSK1/2 dependent and independent mechanisms
